5-hydroxybenzimidazole synthase
KEGG ortholog K22466
Symbol: bzaF
EC: 4.1.99.23

[Reactions catalysed]
- Aminoimidazole ribotide + S-Adenosyl-L-methionine + Reduced acceptor <=> 5-Hydroxybenzimidazole + 5'-Deoxyadenosine + L-Methionine + Formate + Ammonia + Orthophosphate + Acceptor (R11919)

[Pathways]
- Porphyrin metabolism (map00860)

[Functional classification]
- Enzymes > 4. Lyases > 4.1  Carbon-carbon lyases > 4.1.99  Other carbon-carbon lyases > 4.1.99.23  5-hydroxybenzimidazole synthase

[References]
- Mehta AP et al. Anaerobic 5-Hydroxybenzimidazole Formation from Aminoimidazole Ribotide: An Unanticipated Intersection of Thiamin and Vitamin B(1)(2) Biosynthesis. J Am Chem Soc 137:10444-7 (2015) doi:10.1021/jacs.5b03576
